microRNA: hsa-miR-7978
Species: Mus musculus
Database: miRTarBase
Content: experimentally tested microRNA to target interactions; genes are those of the organism named

Weak evidence from HITS-CLIP聽, PMID 24038734 (2):
- Txlna (taxilin alpha)
- Vmp1 (vacuole membrane protein 1)
